Complex: 9b-1-1 complex
Species: Homo sapiens
Database: CORUM
Synonyms: RAD9B-HUS1-RAD1 complex
Functions: DNA damage checkpoint signaling; nucleus; DNA repair
Cell line: K562 cells
Purification: anti tag coimmunoprecipitation
Reference: PMID 14611806

Subunits (3):
- HUS1 (HUS1 checkpoint clamp component): Checkpoint protein HUS1
- RAD1 (RAD1 checkpoint DNA exonuclease): Cell cycle checkpoint protein RAD1
- RAD9B (RAD9 checkpoint clamp component B): Cell cycle checkpoint control protein RAD9B
